# HcpR regulon

Organism: Geobacter sulfurreducens PCA
Source: RegPrecise 3
Regulator type: Transcription factor
Regulation mode: activator
Size: 12 genes in 7 operons
Method: comparative genomics reconstruction; positions are relative to the first gene's start codon

Regulated operons:
- hcp. Site: CCTTGACCCACGTCAAGG at -143 (score 5.5). Genes: hcp (GSU0674): Hydroxylamine reductase (EC 1.7.-.-).
- SSF140683-frdX2-COG3945. Site: TCTTGACCCACATCATAA at -77 (score 5). Genes: SSF140683 (GSU2659): SP0561-like superfamily hypothetical protein; frdX2 (GSU2660): Ferredoxin fused to uncharacterized domain; COG3945 (GSU2661): Hemerythrin HHE cation binding domain hypothetical protein.
- ygbA-frdX1. Site: TTTTGACCTGCGTCATGA at -51 (score 5.3). Genes: ygbA (GSU3248): hypothetical protein involved in nitrosative stress; frdX1 (GSU3247): Ferredoxin fused to uncharacterized domain.
- ndh-COG2006. Site: GCTTGACCTGTGTCAAGG at -75 (score 5.2). Genes: ndh (GSU0493): NADH dehydrogenase (EC 1.6.99.3); COG2006 (GSU0494): Iron-sulfur cluster-binding protein.
- COG1917. Sites: CCTTGACCTGCATCAAGG at -295 (score 5.3); CCTTGACTCCCGTCAATG at -78 (score 4.9). Genes: COG1917 (GSU0224): hypothetical protein.
- PF02085. Site: CTTTGACTTACGTCAAAC at -39 (score 5.2). Genes: PF02085 (GSU0105): cytochrome c family protein, putative.
- nrfH-nrfA. Site: TGTTGACTTGAGTCAAAC at -165 (score 4.7). Genes: nrfH (GSU3155): Cytochrome c nitrite reductase, small subunit NrfH; nrfA (GSU3154): Cytochrome c552 precursor (EC 1.7.2.2).

Biological process: Nitrosative stress response
Effector: Nitric oxide
Regulator family: CRP
Regulator locus tag: GSU3421
Regulog: HcpR - Desulfuromonadales
